quercetin 3-O-glucuronide
Bos taurus, Comparative Toxicogenomics Database, MeSH C443401

Interactions in context:
- quercetin 3-O-glucuronide inhibits the reaction [VEGFA protein results in increased phosphorylation of MAPK1 protein] (PMID 16611395)
- quercetin 3-O-glucuronide inhibits the reaction [VEGFA protein results in increased phosphorylation of MAPK3 protein] (PMID 16611395)
